Organism: Homo sapiens
Source: CollecTRI
Content: signed transcription factor to target gene interactions collected from curated and text-mined resources

Activated targets (3):
- CDKN2A (cyclin dependent kinase inhibitor 2A): HTRI (sign from the factor's usual mode); PMID 19340300
- NCAM1 (neural cell adhesion molecule 1): GEREDB; PMID 16061812
- NEUROG1 (neurogenin 1): GEREDB; PMID 16061812

Transcription factor: DMRTA1 (DMRT like family A1)
